Possible Homo sapiens genes, matched automatically to the figure's text: BCL10, REV1, RAD52

Caption: Model for the role of Dot1 in the response to alkylating damage. MMS-induced damage can cause the stall of replication forks either directly or as a consequence of incomplete BER or NER. Stalled replication forks result in recombinogenic lesions, which can be repaired mainly by Rad52-dependent HR, with NHEJ acting as a minor repair pathway for DSBs. Replication blocks can also be bypassed by the action of TLS pathways. Dot1 functions as a negative regulator of Polζ- and Rev1-dependent TLS and is also required for efficient HR. In the absence of Dot1, the enhanced TLS activity results in fewer stalled replication forks, leading to increased MMS resistance.
Paper: Role of Dot1 in the Response to Alkylating DNA Damage in Saccharomyces cerevisiae: Regulation of DNA Damage Tolerance by the Error-Prone Polymerases Polζ/Rev1. Francisco Conde, et al. Genetics. 2008 Jul;179(3):1197-1210. PMC2475726, F10
Pathway figure: F igure  10.—
